Organism: Homo sapiens

Regulation collected from pathway and interaction resources:
NMU (Neuromedin-U) activates [this gene product] [BioGRID, CellChatDB, CellPhoneDB, CellTalkDB, Fantom5, Guide2Pharma, HINT, HPMR, HPRD, Ramilowski2015, STRING, Wang, connectomeDB2020, iTALK, scConnect; PMID 10887190, 10894543, 10899166, 15292653, 15331768, 35440625, 36575163]
NMS (Neuromedin-S) activates [this gene product] [CellChatDB, CellPhoneDB, CellTalkDB, Fantom5, Guide2Pharma, HINT, HPMR, Ramilowski2015, SIGNOR, STRING, Wang, connectomeDB2020, iTALK, scConnect; PMID 1563544915635440, 29288685, 15635449, 35440625]
FOXP3 (Forkhead box protein P3) regulates transcription of [this gene product] [HTRIdb; PMID 20554955]

Intercellular roles and location: cell surface, extracellular, intracellular, plasma membrane, plasma membrane transmembrane, receptor, transmembrane

Target: NMUR2
Identifier: Q9GZQ4
Protein name: Neuromedin-U receptor 2